ZBTB7C (zinc finger and BTB domain containing 7C)
Homo sapiens, CollecTRI2

Regulator class: DNA-binding transcription factor
Content: signed links from curated resources and from text mining of abstracts (ExTRI2); counts in brackets are statements of an increase or a decrease

Activated targets (3):
- FASN (fatty acid synthase): ExTRI2, NTNU Curated (5 up, 0 down); PMID 22331133, 28571744
- G6PC1 (glucose-6-phosphatase catalytic subunit 1): ExTRI2 (3 up, 0 down); PMID 30959128
- PCK1 (phosphoenolpyruvate carboxykinase 1): ExTRI2 (2 up, 0 down); PMID 30959128

Repressed targets (2):
- CDKN1A (cyclin dependent kinase inhibitor 1A): ExTRI2, NTNU Curated (0 up, 9 down); PMID 22253232, 21804610, 28571744
- SIRT1 (sirtuin 1): ExTRI2 (0 up, 3 down); PMID 34017061
